ZNF143 (zinc finger protein 143)
Signalling relations curated in SPIKE. Organism: Homo sapiens.

- Member of: SNAPc:Oct-1:Staf:Type 3 Promoter Complex (complex)
- Upstream: CREB1 activates (+) ZNF143 by transcription regulation. CREB1 TF target genes [Sherman 2010, PMID 20864035]
- Interacts with: HNRNPL (Y2H) [PMID 17145710]